Reaction: CMP + Pe hs 16 0 18 0 = CDP-ethanolamine + Diacylglycerol (homo sapiens, C16:0, C18:0) cytosol
Not balanced or not checked.
Compounds:
- CMP (MNXM1103302; chebi:60377), C9H12N3O8P, charge -2, SMILES NC1=NC(=O)N([C@@H]2O[C@H](COP(=O)([O-])[O-])[C@@H](O)[C@H]2O)C=C1
- Pe hs 16 0 18 0 (MNXM148408; biggM:pe_hs_16_0_18_0)
- CDP-ethanolamine (MNXM1103456; chebi:57876), C11H19N4O11P2, charge -1, SMILES NC1=NC(=O)N([C@@H]2O[C@H](COP(=O)([O-])OP(=O)([O-])OCC[NH3+])[C@@H](O)[C@H]2O)C=C1
- Diacylglycerol (homo sapiens, C16:0, C18:0) cytosol (MNXM146143; biggM:dag_hs_16_0_18_0)

The same reaction in each source database:
- BiGG: CMP C9H12N3O8P + H+ + Pe hs 16 0 18 0[c] = CDPethanolamine C11H19N4O11P2 + Diacylglycerol (homo sapiens, C16:0, C18:0) cytosol

Names: CEPTE 16 0 18 0

Source identifiers: BiGG CEPTE_16_0_18_0
MetaNetX MNXR96613
